Pathway: D-alanine biosynthesis
Organism: Helicobacter pylori (strain HPAG1)

Class: Amino-acid biosynthesis

Sub-pathway: D-alanine from L-alanine
Step 1 of 1: Alanine racemase, gene alr (HPAG1_0924), UniProt Q1CST1, EC 5.1.1.1
  L-alanine = D-alanine [RHEA:20249]
  Cofactors: pyridoxal 5'-phosphate
  Function: Catalyzes the interconversion of L-alanine and D-alanine. May also act on other amino acids.
  Evidence for the pathway: by sequence model
